EC 1.14.14.79: docosahexaenoic acid omega-hydroxylase (BRENDA)
Synonyms: CYP4F3B, CYP4V2, docosahexaenoic acid omega-hydroxylase, EC 1.14.13.199
KEGG pathways: Arachidonic acid metabolism

Protein:
- CYP4F3 (Q08477); Homo sapiens [Fer 2008, Madec 2011, Harmon 2006]
- CYP4V2 (Q6ZWL3); Homo sapiens [Nakano 2012]

Natural substrates and products:
- docosahexaenoate + NADPH + H+ + O2 -> 22-hydroxydocosahexaenoate + NADP+ + H2O; Homo sapiens [Nakano 2012]

Substrates and products:
- (5Z,8Z,11Z,14Z,17Z)-icosa-5,8,11,14,17-pentaenoic acid + [reduced NADPH-hemoprotein reductase] + O2 -> (5Z,8Z,11Z,14Z,17Z)-20-hydroxyicosa-5,8,11,14,17-pentaenoic acid + [oxidized NADPH-hemoprotein reductase] + H2O (icosapentaenoate i.e. (5Z,8Z,11Z,14Z,17Z)-icosa-5,8,11,14,17-pentaenoate); Homo sapiens [Nakano 2012]
- 9(10)-epoxystearic acid + [reduced NADPH-hemoprotein reductase] + O2 -> 18-hydroxy-9(10)-epoxystearic acid + [oxidized NADPH-hemoprotein reductase] + H2O; Homo sapiens [Madec 2011]
- arachidonic acid + [reduced NADPH-hemoprotein reductase] + O2 -> 20-hydroxyarachidonic acid + [oxidized NADPH-hemoprotein reductase] + H2O; Homo sapiens [Harmon 2006]
- docosahexaenoate + NADPH + H+ + O2 -> 22-hydroxydocosahexaenoate + NADP+ + H2O (docosahexaenoate i.e. (4Z,7Z,10Z,13Z,16Z,19Z)-docosa-4,7,10,13,16,19-hexaenoate. The enzyme also produces some 21-hydroxydocosahexaenoate); Homo sapiens [Nakano 2012]
- docosahexaenoic acid + [reduced NADPH-hemoprotein reductase] + O2 -> 22-hydroxydocosahexaenoic acid + [oxidized NADPH-hemoprotein reductase] + H2O; Homo sapiens [Fer 2008]
- docosapentaenoic acid + [reduced NADPH-hemoprotein reductase] + O2 -> 22-hydroxydocosapentaenoic acid + [oxidized NADPH-hemoprotein reductase] + H2O; Homo sapiens [Harmon 2006]
- eicosapentaenoic acid + NADPH + H+ + O2 -> 20-hydroxyeicosapentaenoic acid + NADP+ + H2O; Homo sapiens [Fer 2008, Harmon 2006]
- eicosatrienoic acid + [reduced NADPH-hemoprotein reductase] + O2 -> 20-hydroxyeicosatrienoic acid + [oxidized NADPH-hemoprotein reductase] + H2O; Homo sapiens [Fer 2008]

Cofactors:
- cytochrome P-450 (CYP4V2 displays a typical reduced carbon monoxide-bound P450 spectrum); Homo sapiens [Nakano 2012]

Inhibitors (-):
- docosahexaenoic acid (10 microM, 70% inhibition of arachidonic acid metabolism); Homo sapiens [Fer 2008]
- docosahexaenoic acid (inhibitory to reaction of arachidonic acid); Homo sapiens [Harmon 2006]
- eicosapentaenoic acid (10 microM, 56% inhibition of arachidonic acid metabolism); Homo sapiens [Fer 2008]
- eicosapentaenoic acid (inhibitory to reaction of arachidonic acid); Homo sapiens [Harmon 2006]
- eicosatrienoic acid (10 microM, 32% inhibition of arachidonic acid metabolism); Homo sapiens [Fer 2008]
- omega-3 docosapentaenoic acid (inhibitory to reaction of arachidonic acid); Homo sapiens [Harmon 2006]

Function:
- malfunction (defects in the enzyme are associated with Bietti crystalline corneoretinal dystrophy); Homo sapiens [Nakano 2012]

Expression:
- expression is associated with differentiation of HepaRG cels and unaffected by fatty acid overload; Homo sapiens [Madec 2011]

Localisation:
- endoplasmic reticulum; Homo sapiens [Nakano 2012]
- microsome; Homo sapiens [Nakano 2012]

Source tissue:
- negligible amount is found in human kidney. No expression in small intestine; Homo sapiens [Nakano 2012]
- adrenal gland; Homo sapiens [Nakano 2012]
- ARPE-19 cell (a human cell line spontaneously generated from normal human retinal pigmented epithelium); Homo sapiens [Nakano 2012]
- breast; Homo sapiens [Nakano 2012]
- cornea; Homo sapiens [Nakano 2012]
- eye; Homo sapiens [Nakano 2012]
- Hepa-RG cell; Homo sapiens [Madec 2011]
- hepatocyte; Homo sapiens [Nakano 2012, Madec 2011]
- hypophysis (endothelial cell); Homo sapiens [Nakano 2012]
- liver; Homo sapiens [Nakano 2012]
- pancreas (islet cells); Homo sapiens [Nakano 2012]
- parathyroid gland; Homo sapiens [Nakano 2012]
- prostate gland; Homo sapiens [Nakano 2012]
- retina; Homo sapiens [Nakano 2012]
- testis; Homo sapiens [Nakano 2012]
- uterus (glandular epithelial cells); Homo sapiens [Nakano 2012]

Variants:
- H331P (the naturally occuring mutant protein CYP4V2 protein is expressed at high levels in ocular target tissues of patients with Biettis crystalline corneoretinal dystrophy. The enzyme is metabolically active toward polyunsaturated fatty acids. The functional deficit among patients with Biettis crystalline corneoretinal dystrophy who carry the H331P variant is most likely a consequence of the instability of the mutant protein); Homo sapiens [Nakano 2012]

Subunits:
- x * 60000, SDS-PAGE; Homo sapiens [Nakano 2012]
- x * 62163, liquid chromatography-mass spectrometry analysis; Homo sapiens [Nakano 2012]

Molecular weight:
- 60000 Da (x * 60000, SDS-PAGE); Homo sapiens [Nakano 2012]
- 62163 Da (x * 62163, liquid chromatography-mass spectrometry analysis); Homo sapiens [Nakano 2012]

Cloning:
- expression in insect cells; Homo sapiens [Nakano 2012]

Purification:
- isolated through nickel affinity and hydroxyapatite chromatography; Homo sapiens [Nakano 2012]

Names used:
- CYP4F3B; Homo sapiens [Fer 2008, Nakano 2012, Madec 2011, Harmon 2006]
- CYP4V2; Homo sapiens [Nakano 2012]
- docosahexaenoic acid omega-hydroxylase; Homo sapiens [Madec 2011]

References:
[Fer 2008] Fer, M.; Corcos, L.; Dreano, Y.; Plee-Gautier, E.; Salaün, J.; Berthou, F.; Amet, Y. Cytochromes P450 from family 4 are the main omega hydroxylating enzymes in humans: CYP4F3B is the prominent player in PUFA metabolism (2008), J. Lipid Res., 49, 2379-2389.
[Nakano 2012] Nakano, M.; Kelly, E.J.; Wiek, C.; Hanenberg, H.; Rettie, A.E. CYP4V2 in Biettis crystalline dystrophy: ocular localization, metabolism of omega-3-polyunsaturated fatty acids, and functional deficit of the p.H331P variant (2012), Mol. Pharmacol., 82, 679-686.
[Madec 2011] Madec, S.; Cerec, V.; Plee-Gautier, E.; Antoun, J.; Glaise, D.; Salaun, J.P.; Guguen-Guillouzo, C.; Corlu, A. CYP4F3B expression is associated with differentiation of HepaRG human hepatocytes and unaffected by fatty acid overload (2011), Drug Metab. Dispos., 39, 1987-1996.
[Harmon 2006] Harmon, S.D.; Fang, X.; Kaduce, T.L.; Hu, S.; Raj Gopal, V.; Falck, J.R.; Spector, A.A. Oxygenation of omega-3 fatty acids by human cytochrome P450 4F3B: effect on 20-hydroxyeicosatetraenoic acid production (2006), Prostaglandins Leukot. Essent. Fatty Acids, 75, 169-177.